MNXR155142: Transport of N-Acetyl-L-Asparagine

Reaction: N-alpha-acetyl-L-asparagine [side 1] = N-alpha-acetyl-L-asparagine [side 2]
Mass and charge balanced. Transport between compartments.

The same reaction in each source database:
- BiGG CE1556td (Transport of N-Acetyl-L-Asparagine): N-acetyl-L-asparagine [extracellular] = N-acetyl-L-asparagine [cytosol]
- BiGG EX_CE1556_e (Exchange of N-Acetyl-L-Asparagine): N-acetyl-L-asparagine [model boundary] = N-acetyl-L-asparagine [extracellular]
- VMH CE1556td: N-acetyl-L-asparagine [cytosol] => N-acetyl-L-asparagine [extracellular]
